Compound: Senecionine N-oxide
KEGG compound C15612

Properties
Formula: C18H25NO6
Exact mass: 351.1682
Mol weight: 351.39

Reactions
Senecionine + NADPH + H+ + Oxygen <=> Senecionine N-oxide + NADP+ + H2O (R07373, EC 1.14.13.101)

Pathways
Tropane, piperidine and pyridine alkaloid biosynthesis (map00960)
Biosynthesis of secondary metabolites (map01110)

Classification
Phytochemical compounds > Alkaloids > Alkaloids derived from ornithine > Pyrrolizidine alkaloids
Secondary metabolites in pathway maps [br08011.html] > Biosynthetic pathways and modules of secondary metabolites

Cross-references
PubChem: 17396603
ChEBI: 52070
J-GLOBAL: J371.923E
